MNXR145920: [procollagen]-L-lysine,2-oxoglutarate:oxygen oxidoreductase (5-hydroxylating)

Reaction: 2-oxoglutarate (MNXM1368744) + Protein lysine (MNXM729229) + O2 (MNXM735438) = CO2 (MNXM13) + succinate (MNXM25) + Procollagen 5-hydroxy-L-lysine (MNXM730025)
Mass and charge balanced.
Compounds:
- 2-oxoglutarate (MNXM1368744; chebi:16810), C5H4O5, charge -2, SMILES O=C([O-])CCC(=O)C(=O)[O-]
- Protein lysine (MNXM729229; keggC:C02188), C7H13N3O2*2, charge 0, SMILES [*]NC(=O)[C@H](CCCCN)NC([*])=O
- O2 (MNXM735438; chebi:15379), O2, charge 0, SMILES O=O
- CO2 (MNXM13; chebi:16526), CO2, charge 0, SMILES O=C=O
- succinate (MNXM25; chebi:30031), C4H4O4, charge -2, SMILES O=C([O-])CCC(=O)[O-]
- Procollagen 5-hydroxy-L-lysine (MNXM730025; keggC:C01211), C7H13N3O3*2, charge 0, SMILES [*]NC(=O)[C@H](CC[C@@H](O)CN)NC([*])=O
EC numbers: 1.14.11.4 (procollagen-lysine 5-dioxygenase)

The same reaction in each source database:
- KEGG R03376 ([procollagen]-L-lysine,2-oxoglutarate:oxygen oxidoreductase (5-hydroxylating)): Protein lysine + 2-Oxoglutarate + Oxygen <=> Procollagen 5-hydroxy-L-lysine + Succinate + CO2
